A KEGG ortholog group

## Reactions catalysed
L-Idonate + NADP+ <=> 5-Dehydro-D-gluconate + NADPH + H+ (R05684)

## Functional classification
KEGG Orthology (KO) > Not Included in Pathway or Brite > Unclassified: metabolism > Enzymes with EC numbers
Enzymes > 1. Oxidoreductases > 1.1  Acting on the CH-OH group of donors > 1.1.1  With NAD+ or NADP+ as acceptor > 1.1.1.264  this ortholog

This ortholog is L-idonate 5-dehydrogenase.
KEGG ortholog K00098
Symbol: idnD
EC: 1.1.1.264

## Genes in model organisms
Escherichia coli K-12 MG1655: idnD

## Cross-references
COG: COG1063
GO: 0050572

## References
Bausch C et al. Sequence analysis of the GntII (subsidiary) system for gluconate metabolism reveals a novel pathway for L-idonic acid catabolism in Escherichia coli. J Bacteriol 180:3704-10 (1998) PMID:9658018
